# queD

Organism: Escherichia coli K-12 MG1655
Source: RegulonDB 14.5
Location: 2892214-2892579, forward strand
Promoter sequences: the transcription start is the capital letter

Genes in order:
1. queD (b2765): 6-carboxy-5,6,7,8-tetrahydropterin synthase

Transcription units:
- queD; repressed by Nac. Weak evidence.
